1-deoxy-D-xylulose 5-phosphate biosynthesis in Yersinia pestis

Class: Metabolic intermediate biosynthesis

Sub-pathway: 1-deoxy-D-xylulose 5-phosphate from D-glyceraldehyde 3-phosphate and pyruvate
Step 1 of 1: 1-deoxy-D-xylulose-5-phosphate synthase, gene dxs (YPO3177), UniProt Q8ZC45, EC 2.2.1.7
  D-glyceraldehyde 3-phosphate + pyruvate + H(+) = 1-deoxy-D-xylulose 5-phosphate + CO2 [RHEA:12605]
  Cofactors: Mg(2+), thiamine diphosphate
  Evidence for the pathway: by sequence model
